phthiocerol A (cpd16019) in ModelSEED biochemistry

formula C32H66O3, charge 0, mass 498.0

BiGG phthiocerol

Formed in:
- NADPH + S-Adenosyl-L-methionine + phthiodolone <=> NADP + S-Adenosyl-homocysteine + phthiocerol A (rxn10700)
Consumed in:
- 2 H+ + phthiocerol A + 2 tetra-methyl octacosanoate <=> 2 H2O + phthiocerol dimycocerosate A (Mtb) (rxn10756)